Text mining of the figure suggests these Homo sapiens genes: MTOR, JCAD, MST1

Caption: A proposed model for Hippo pathway regulation by metabolism and Hippo pathway targets for metabolism. Metabolism can regulate or be regulated by the Hippo pathway through different mechanisms. In a nutrient-rich environment, glucose through glycolysis and mitochondrial OXPHOS inactivates AMPK by increasing the ATP:AMP ratio; in an energy stress environment, active AMPK inhibits YAP/TAZ by direct phosphorylation and/or activating LATS1/2. Amino acids induce the activation of mTOR, which also activates YAP/TAZ through various mechanisms. Fatty acids increase the expression of JCAD, which inhibits LATS2. Hippo core kinases MST and LATS regulate lipogenesis, as LATS2 can directly bind to SREBP precursors (SREBPs) and inhibit its processing to mature cleaved SREBP (SREBP-C), thus blocking its transcriptional activity. One possible mode of the Hippo pathway regulating metabolism is as follows: Hypo-phosphorylated YAP and TAZ accumulate in the nucleus, where they can bind to various TFs (such as HIF1α and SREBP) or TEAD family, to direct transcription and expression of enzymes involved in complex metabolic pathways. AMPK, AMP-activated protein kinase; JCAD, junctional protein associated with coronary artery disease; LATS, large tumor suppressor; MST, mammalian sterile 20 like; OXPHOS, oxidative phosphorylation; SREBP, sterol regulatory element-binding protein; TEAD, TEA domain protein; TFs, transcription factors; YAP/TAZ, yes-associated protein/transcriptional coactivator with PDZ-binding motif.
Paper: The Hippo Pathway: A Master Regulatory Network Important in Cancer. Qiuping Liu, et al. Cells. 2021 Jun;10(6):1416. PMC8226666, F2
Pathway figure: Hippo Pathway: A Master Regulatory Network Important in Cancer
